neryl cation (cpd28739) in ModelSEED biochemistry

formula C10H19, charge 0, mass 139.26

Formed in:
- 3 H+ + neryl diphosphate <=> PPi + neryl cation (rxn28180)
Consumed in:
- neryl cation <=> H2 + alpha-terpinyl cation (rxn28181)